MAPK11 (Homo sapiens): relations recorded in Comparative Toxicogenomics Database
Pathway Commons computed the links between genes from records about chemicals. Many just mean that two genes share a chemical or a treatment in the cited papers.

MAPK11 changes the state of SOD2 [PMID 23243068, 25578653, 27930699].
MAPK11 controls expression of MMP2 [PMID 27807932]; MMP9 [PMID 27807932]; NGFR [PMID 18056468].
MAPK11 has its expression controlled by IGF1R [PMID 23094148]; IL18; TGFB1 [PMID 30165855].
MAPK11 has its state changed by ABCC1 [PMID 12018890, 23052202, 26598702]; AQP9 [PMID 15336539, 16968895, 19100828, 23563754, 25953102, 26598702]; CSF3 [PMID 22940758, 26598702]; SLC2A1 [PMID 17064664, 26598702].
MAPK11 is affected by 17beta-estradiol [PMID 8622669, 9790884, 11704645, 14724572, 17535799, 22314386 and 2 more]; 2,3,7,8-tetrachlorodibenzodioxine [PMID 21570461, 22298810]; Arsenic Trioxide [PMID 12239215, 26598702]; N(alpha)-methyl-L-tryptophan [PMID 31054353]; Resveratrol [PMID 23557933]; SB 203580 [PMID 10998351, 14685156, 18457675, 19757093, 24376630, 24465521]; SB-202190 [PMID 10620750, 10998351, 15365088, 27807932]; Selenium [PMID 19244175]; Urolithin A [PMID 23811531]; Vitamin E [PMID 19244175]; acrolein [PMID 32699268]; acrylamide [PMID 32763439]; aflatoxin B1 [PMID 21641981]; aldehyde [PMID 25014914]; alpha-pinene [PMID 32699268]; benzo[a]pyrene [PMID 32234424]; butanal [PMID 26079696]; cadmium atom [PMID 23369406]; cadmium dichloride [PMID 19757093]; calcitriol [PMID 21592394]; cisplatin [PMID 27392435, 27594783]; cyclosporin A [PMID 27989131]; diazinon [PMID 22964155]; ellagic acid [PMID 23811531]; ethyl methanesulfonate [PMID 23649840].
MAPK11 is affected by formaldehyde [PMID 36534342]; genistein [PMID 19497411]; hemin [PMID 18215737]; methotrexate [PMID 21678067]; methyl methanesulfonate [PMID 23649840]; obeticholic acid [PMID 27939613]; ozone [PMID 23033980, 32699268]; pentanal [PMID 26079696]; pyrazoles [PMID 12534346]; pyrimidines [PMID 12534346]; quercetin [PMID 27514524]; sodium arsenite [PMID 15504454]; sunitinib [PMID 31533062]; tamoxifen [PMID 15590111]; testosterone [PMID 21592394]; triclosan [PMID 30510588]; valproic acid [PMID 15901671, 23179753, 25979313, 28001369, 29154799, 29501571]; volatile organic compound [PMID 32699268]; xanthohumol [PMID 35229981].